Organism: Rattus norvegicus
Source: PhosphoSitePlus regulatory sites

Modified sites with a known effect (8):
- S352 phosphorylation: DYETIAMsTMHTDVS | function: receptor desensitization, altered; receptor internalization, altered | note: may be an artifact of the truncation mutants | PMID 15576634
- T353 phosphorylation: YETIAMStMHTDVSK | function: receptor desensitization, altered; receptor internalization, altered | note: may be an artifact of the truncation mutants | PMID 15576634
- T356 phosphorylation: IAMSTMHtDVSKTSL | function: receptor desensitization, altered; receptor internalization, altered | note: may be an artifact of the truncation mutants | PMID 15576634
- S359 phosphorylation: STMHTDVsKTSLKQA | function: receptor desensitization, altered; receptor internalization, altered | note: may be an artifact of the truncation mutants | PMID 15576634
- T361 phosphorylation: MHTDVSKtSLKQASP | function: receptor desensitization, altered; receptor internalization, altered | note: may be an artifact of the truncation mutants | PMID 15576634
- S362 phosphorylation: HTDVSKTsLKQASPV | function: receptor internalization, altered | note: may be an artifact of the truncation mutants | PMID 15576634
- S367 phosphorylation: KTSLKQAsPVAFKKI | function: receptor internalization, altered | note: may be an artifact of the truncation mutants | PMID 15576634
- S375 phosphorylation: PVAFKKIsMNDNEKI | function: receptor internalization, altered | note: may be an artifact of the truncation mutants | PMID 15576634

Protein: Npy1r (neuropeptide Y receptor Y1)
Protein type: GPCR, family 1; Membrane protein, integral; Membrane protein, multi-pass; Receptor, GPCR
UniProt: P21555
